Relations of Homo sapiens cytidine 2'-phosphate(2-) in HumanCyc, through Pathway Commons
These relations were computed from reaction records, so a cited paper may support only one of the underlying steps.

cytidine 2'-phosphate(2-) is produced from 2',3'-cyclic CMP(1-).